Reaction: H2O + D-Phe-Pip-Arg-p-nitroanilide <-> 4-Nitroaniline + D-Phe-Pip-Arg (SABIO-RK)

Agkistrodon bilineatus: Serine endopeptidases (EC 3.4.21), P33588. Source: Isolation and characterization of a protein C activator from tropical moccasin venom (PMID 2385829).
  - D-Phe-Pip-Arg-p-nitroanilide + H2O => D-Phe-Pip-Arg + 4-Nitroaniline; tissue venom
  - H2O + D-Phe-Pip-Arg-p-nitroanilide => 4-Nitroaniline + D-Phe-Pip-Arg; tissue venom
Bos taurus: Serine endopeptidases (EC 3.4.21), PRSS1 (P00760). Source: Characterization of a fibrinogen-clotting enzyme from Trimeresurus stejnegeri venom, and comparative study with other venom proteases (PMID 9604287).
  - D-Phe-Pip-Arg-p-nitroanilide + H2O => D-Phe-Pip-Arg + 4-Nitroaniline; rate law Michaelis-Menten; pH 7.8; Km(D-Phe-Pip-Arg-p-nitroanilide) 6.7e-06 M, kcat 18.6 s^-1, kcat/Km(D-Phe-Pip-Arg-p-nitroanilide) 2.783e+06 M^-1 s^-1, concentration(D-Phe-Pip-Arg-p-nitroanilide) 2e-06 to 0.004 M
Bos taurus: Serine endopeptidases (EC 3.4.21), PRSS1 (P00760). Source: Characterization of three fibrinogenolytic enzymes from Chinese green tree viper (Trimeresurus stejnegeri) venom (PMID 9637365).
  - H2O + D-Phe-Pip-Arg-p-nitroanilide => D-Phe-Pip-Arg + 4-Nitroaniline; rate law Michaelis-Menten; pH 7.8; concentration(D-Phe-Pip-Arg-p-nitroanilide) 2e-06 to 0.004 M, Km(D-Phe-Pip-Arg-p-nitroanilide) 6.7e-06 M, kcat/Km(D-Phe-Pip-Arg-p-nitroanilide) 2.783e+06 M^-1 s^-1, kcat 18.6 s^-1
Cerastes cerastes: Serine endopeptidases (EC 3.4.21), Q7SYF1. Source: Molecular cloning and expression of a functional snake venom serine proteinase, with platelet aggregating activity, from the Cerastes cerastes viper (PMID 12962484).
  - H2O + D-Phe-Pip-Arg-p-nitroanilide => D-Phe-Pip-Arg + 4-Nitroaniline; rate law Michaelis-Menten; recombinant; pH 7.8; kcat/Km(D-Phe-Pip-Arg-p-nitroanilide) 2.533e+04 M^-1 s^-1, kcat 9.3 s^-1, Km(D-Phe-Pip-Arg-p-nitroanilide) 0.000366 M, concentration(unknown compound) 0.0006 mg/ml, concentration(D-Phe-Pip-Arg-p-nitroanilide) 1e-05 to 0.0003 M
  - H2O + D-Phe-Pip-Arg-p-nitroanilide => D-Phe-Pip-Arg + 4-Nitroaniline; tissue venom; rate law Michaelis-Menten; pH 7.8; Km(D-Phe-Pip-Arg-p-nitroanilide) 0.000309 M, concentration(unknown compound) 0.0006 mg/ml, concentration(D-Phe-Pip-Arg-p-nitroanilide) 1e-05 to 0.0003 M, kcat/Km(D-Phe-Pip-Arg-p-nitroanilide) 4.5e+04 M^-1 s^-1, kcat 14.28 s^-1
Homo sapiens: tryptase (EC 3.4.21.59).
  - D-Phe-Pip-Arg-p-nitroanilide + H2O => 4-Nitroaniline + D-Phe-Pip-Arg; rate law Hill Cooperativity; pH 8, 25 °C; kcat 24.1 s^-1, concentration(D-Phe-Pip-Arg-p-nitroanilide) 0.0001 to 0.004 M, Hill coefficient(D-Phe-Pip-Arg-p-nitroanilide) 1.39, S_half(D-Phe-Pip-Arg-p-nitroanilide) 0.00079 M, kcat/Km(D-Phe-Pip-Arg-p-nitroanilide) 3.07e+04 M^-1 s^-1
Homo sapiens: tryptase (EC 3.4.21.59). Source: The heterogeneity of mast cell tryptase from human lung and skin (PMID 12605678).
  - H2O + D-Phe-Pip-Arg-p-nitroanilide => D-Phe-Pip-Arg + 4-Nitroaniline; tissue lung mast cell; rate law Hill Cooperativity; pH 8, 25 °C; concentration(D-Phe-Pip-Arg-p-nitroanilide) 0.0001 to 0.004 M, kcat 51 s^-1, kcat/Km(D-Phe-Pip-Arg-p-nitroanilide) 6.52e+04 M^-1 s^-1, Hill coefficient(D-Phe-Pip-Arg-p-nitroanilide) 1.37, S_half(D-Phe-Pip-Arg-p-nitroanilide) 0.00078 M
  - H2O + D-Phe-Pip-Arg-p-nitroanilide => D-Phe-Pip-Arg + 4-Nitroaniline; tissue skin mast cell; rate law Hill Cooperativity; pH 8, 25 °C; kcat/Km(D-Phe-Pip-Arg-p-nitroanilide) 8.5e+04 M^-1 s^-1, kcat 59.5 s^-1, concentration(D-Phe-Pip-Arg-p-nitroanilide) 0.0001 to 0.004 M, S_half(D-Phe-Pip-Arg-p-nitroanilide) 0.0007 M, Hill coefficient(D-Phe-Pip-Arg-p-nitroanilide) 1.46
  - H2O + D-Phe-Pip-Arg-p-nitroanilide => D-Phe-Pip-Arg + 4-Nitroaniline; tissue skin mast cell; rate law Hill Cooperativity; pH 8, 25 °C; S_half(D-Phe-Pip-Arg-p-nitroanilide) 0.00078 M, Hill coefficient(D-Phe-Pip-Arg-p-nitroanilide) 1.25, kcat/Km(D-Phe-Pip-Arg-p-nitroanilide) 3.48e+04 M^-1 s^-1, concentration(D-Phe-Pip-Arg-p-nitroanilide) 0.0001 to 0.004 M, kcat 27.1 s^-1
Ophiophagus hannah: Serine endopeptidases (EC 3.4.21), A8QL56. Source: Characterization of a fibrinogen-clotting enzyme from Trimeresurus stejnegeri venom, and comparative study with other venom proteases (PMID 9604287).
  - D-Phe-Pip-Arg-p-nitroanilide + H2O => D-Phe-Pip-Arg + 4-Nitroaniline; tissue venom; rate law Michaelis-Menten; pH 7.8; Km(D-Phe-Pip-Arg-p-nitroanilide) 4.3e-05 M, kcat/Km(D-Phe-Pip-Arg-p-nitroanilide) 2.083e+04 M^-1 s^-1, concentration(D-Phe-Pip-Arg-p-nitroanilide) 2e-06 to 0.004 M, kcat 0.9 s^-1
Trimeresurus jerdonii: Serine endopeptidases (EC 3.4.21), P0DM43. Source: Actions of two serine proteases from Trimeresurus jerdonii venom on chromogenic substrates and fibrinogen (PMID 12091097).
  - H2O + D-Phe-Pip-Arg-p-nitroanilide => D-Phe-Pip-Arg + 4-Nitroaniline; tissue venom; rate law Michaelis-Menten; pH 7.8; kcat 0.9 s^-1, Km(D-Phe-Pip-Arg-p-nitroanilide) 0.000196 M, kcat/Km(D-Phe-Pip-Arg-p-nitroanilide) 4500 M^-1 s^-1
Trimeresurus jerdonii: Serine endopeptidases (EC 3.4.21), P0DMU0. Source: Jerdonase, a novel serine protease with kinin-releasing and fibrinogenolytic activity from Trimeresurus jerdonii venom (PMID 12897962).
  - D-Phe-Pip-Arg-p-nitroanilide + H2O => D-Phe-Pip-Arg + 4-Nitroaniline; tissue venom; rate law Michaelis-Menten; pH 7.8; kcat 17.02 s^-1, kcat/Km(D-Phe-Pip-Arg-p-nitroanilide) 4.083e+05 M^-1 s^-1, Km(D-Phe-Pip-Arg-p-nitroanilide) 4.167e-05 M, concentration(D-Phe-Pip-Arg-p-nitroanilide) 2e-06 to 0.004 M
Trimeresurus jerdonii: Serine endopeptidases (EC 3.4.21), P0DMU1. Source: Actions of two serine proteases from Trimeresurus jerdonii venom on chromogenic substrates and fibrinogen (PMID 12091097).
  - D-Phe-Pip-Arg-p-nitroanilide + H2O => 4-Nitroaniline + D-Phe-Pip-Arg; tissue venom; rate law Michaelis-Menten; pH 7.8; kcat/Km(D-Phe-Pip-Arg-p-nitroanilide) 3.983e+05 M^-1 s^-1, kcat 19 s^-1, Km(D-Phe-Pip-Arg-p-nitroanilide) 4.67e-05 M
Trimeresurus mucrosquamatus: Serine endopeptidases (EC 3.4.21). Source: Characterization of a fibrinogen-clotting enzyme from Trimeresurus stejnegeri venom, and comparative study with other venom proteases (PMID 9604287).
  - D-Phe-Pip-Arg-p-nitroanilide + H2O => 4-Nitroaniline + D-Phe-Pip-Arg; tissue venom; rate law Michaelis-Menten; pH 7.8; kcat/Km(D-Phe-Pip-Arg-p-nitroanilide) 7.933e+04 M^-1 s^-1, kcat 9.933 s^-1, Km(D-Phe-Pip-Arg-p-nitroanilide) 0.000125 M, concentration(D-Phe-Pip-Arg-p-nitroanilide) 2e-06 to 0.004 M
Trimeresurus stejnegeri: Serine endopeptidases (EC 3.4.21). Source: Characterization of three fibrinogenolytic enzymes from Chinese green tree viper (Trimeresurus stejnegeri) venom (PMID 9637365).
  - H2O + D-Phe-Pip-Arg-p-nitroanilide => D-Phe-Pip-Arg + 4-Nitroaniline; tissue venom; rate law Michaelis-Menten; pH 7.8; kcat/Km(D-Phe-Pip-Arg-p-nitroanilide) 9667 M^-1 s^-1, concentration(D-Phe-Pip-Arg-p-nitroanilide) 2e-06 to 0.004 M, kcat 0.3167 s^-1, Km(D-Phe-Pip-Arg-p-nitroanilide) 3.3e-05 M
Trimeresurus stejnegeri: Serine endopeptidases (EC 3.4.21), Q8AY79. Source: Characterization of three fibrinogenolytic enzymes from Chinese green tree viper (Trimeresurus stejnegeri) venom (PMID 9637365).
  - H2O + D-Phe-Pip-Arg-p-nitroanilide => 4-Nitroaniline + D-Phe-Pip-Arg; tissue venom; rate law Michaelis-Menten; pH 7.8; kcat/Km(D-Phe-Pip-Arg-p-nitroanilide) 3.917e+04 M^-1 s^-1, Km(D-Phe-Pip-Arg-p-nitroanilide) 9.5e-05 M, kcat 3.8 s^-1, concentration(D-Phe-Pip-Arg-p-nitroanilide) 2e-06 to 0.004 M
Trimeresurus stejnegeri: Serine endopeptidases (EC 3.4.21), Q8AY80. Source: Characterization of three fibrinogenolytic enzymes from Chinese green tree viper (Trimeresurus stejnegeri) venom (PMID 9637365).
  - D-Phe-Pip-Arg-p-nitroanilide + H2O => D-Phe-Pip-Arg + 4-Nitroaniline; tissue venom; rate law Michaelis-Menten; pH 7.8; Km(D-Phe-Pip-Arg-p-nitroanilide) 0.000235 M, kcat/Km(D-Phe-Pip-Arg-p-nitroanilide) 9.133e+04 M^-1 s^-1, concentration(D-Phe-Pip-Arg-p-nitroanilide) 2e-06 to 0.004 M, kcat 21.48 s^-1
Trimeresurus stejnegeri: Serine endopeptidases (EC 3.4.21), Q8AY81. Source: Characterization of a fibrinogen-clotting enzyme from Trimeresurus stejnegeri venom, and comparative study with other venom proteases (PMID 9604287).
  - H2O + D-Phe-Pip-Arg-p-nitroanilide => 4-Nitroaniline + D-Phe-Pip-Arg; tissue venom; rate law Michaelis-Menten; pH 7.8; concentration(D-Phe-Pip-Arg-p-nitroanilide) 2e-06 to 0.004 M, kcat 1 s^-1, kcat/Km(D-Phe-Pip-Arg-p-nitroanilide) 4000 M^-1 s^-1, Km(D-Phe-Pip-Arg-p-nitroanilide) 0.00025 M
Trimeresurus stejnegeri: Serine endopeptidases (EC 3.4.21), Q8AY81. Source: Characterization of three fibrinogenolytic enzymes from Chinese green tree viper (Trimeresurus stejnegeri) venom (PMID 9637365).
  - H2O + D-Phe-Pip-Arg-p-nitroanilide => D-Phe-Pip-Arg + 4-Nitroaniline; tissue venom; rate law Michaelis-Menten; pH 7.8; kcat 1 s^-1, concentration(D-Phe-Pip-Arg-p-nitroanilide) 2e-06 to 0.004 M, kcat/Km(D-Phe-Pip-Arg-p-nitroanilide) 4000 M^-1 s^-1, Km(D-Phe-Pip-Arg-p-nitroanilide) 0.00025 M
Trimeresurus stejnegeri: Serine endopeptidases (EC 3.4.21), Q91516. Source: The stratagem utilized by the plasminogen activator from the snake Trimeresurus stejnegeri to escape serpins (PMID 12081498).
  - D-Phe-Pip-Arg-p-nitroanilide + H2O => 4-Nitroaniline + D-Phe-Pip-Arg; tissue venom; rate law Michaelis-Menten; recombinant; pH 8, 25 °C; concentration(unknown compound) 4e-10 to 1e-08 M, kcat/Km(D-Phe-Pip-Arg-p-nitroanilide) 3.6e+05 M^-1 s^-1, Km(D-Phe-Pip-Arg-p-nitroanilide) 2.6e-05 M, kcat 9.5 s^-1, concentration(D-Phe-Pip-Arg-p-nitroanilide) 1e-05 to 0.0004 M
  - D-Phe-Pip-Arg-p-nitroanilide + H2O => 4-Nitroaniline + D-Phe-Pip-Arg; tissue venom
  - D-Phe-Pip-Arg-p-nitroanilide + H2O => D-Phe-Pip-Arg + 4-Nitroaniline; tissue venom
  - H2O + D-Phe-Pip-Arg-p-nitroanilide => 4-Nitroaniline + D-Phe-Pip-Arg; tissue venom
  - D-Phe-Pip-Arg-p-nitroanilide + H2O => 4-Nitroaniline + D-Phe-Pip-Arg; tissue venom; inhibited by Plasminogen activator inhibitor 1
  - D-Phe-Pip-Arg-p-nitroanilide + H2O => D-Phe-Pip-Arg + 4-Nitroaniline; tissue venom; inhibited by Plasminogen activator inhibitor 1
  - H2O + D-Phe-Pip-Arg-p-nitroanilide => D-Phe-Pip-Arg + 4-Nitroaniline; tissue venom; inhibited by Plasminogen activator inhibitor 1
  - H2O + D-Phe-Pip-Arg-p-nitroanilide => D-Phe-Pip-Arg + 4-Nitroaniline; tissue venom; inhibited by alpha2-Antiplasmin
  - H2O + D-Phe-Pip-Arg-p-nitroanilide => 4-Nitroaniline + D-Phe-Pip-Arg; tissue venom; inhibited by alpha2-Antiplasmin
  - D-Phe-Pip-Arg-p-nitroanilide + H2O => 4-Nitroaniline + D-Phe-Pip-Arg; tissue venom; inhibited by alpha2-Antiplasmin
  - H2O + D-Phe-Pip-Arg-p-nitroanilide => 4-Nitroaniline + D-Phe-Pip-Arg; tissue venom; inhibited by alpha1-Antitrypsin
  - D-Phe-Pip-Arg-p-nitroanilide + H2O => 4-Nitroaniline + D-Phe-Pip-Arg; tissue venom; inhibited by alpha1-Antitrypsin
  - D-Phe-Pip-Arg-p-nitroanilide + H2O => D-Phe-Pip-Arg + 4-Nitroaniline; tissue venom; inhibited by alpha1-Antitrypsin
Trimeresurus stejnegeri: Serine endopeptidases (EC 3.4.21), Q91516. Source: Characterization of a fibrinogen-clotting enzyme from Trimeresurus stejnegeri venom, and comparative study with other venom proteases (PMID 9604287).
  - H2O + D-Phe-Pip-Arg-p-nitroanilide => 4-Nitroaniline + D-Phe-Pip-Arg; tissue venom; rate law Michaelis-Menten; pH 7.8; concentration(D-Phe-Pip-Arg-p-nitroanilide) 2e-06 to 0.004 M, Km(D-Phe-Pip-Arg-p-nitroanilide) 1.3e-05 M, kcat 12.67 s^-1, kcat/Km(D-Phe-Pip-Arg-p-nitroanilide) 9.667e+05 M^-1 s^-1
Trimeresurus stejnegeri: Serine endopeptidases (EC 3.4.21), Q91516. Source: Characterization of three fibrinogenolytic enzymes from Chinese green tree viper (Trimeresurus stejnegeri) venom (PMID 9637365).
  - H2O + D-Phe-Pip-Arg-p-nitroanilide => D-Phe-Pip-Arg + 4-Nitroaniline; tissue venom; rate law Michaelis-Menten; pH 7.8; Km(D-Phe-Pip-Arg-p-nitroanilide) 1.3e-05 M, concentration(D-Phe-Pip-Arg-p-nitroanilide) 2e-06 to 0.004 M, kcat/Km(D-Phe-Pip-Arg-p-nitroanilide) 9.667e+05 M^-1 s^-1, kcat 12.67 s^-1